Survivin and interaction with apoptotic pathways
BIRC3 and BIRC5: multi‐faceted inhibitors in cancer. Raffaele Frazzi. Cell Biosci. 2021;11:8. PMC7792207, F4

Survivin and interaction with apoptotic pathways. a Schematic representation of Survivin domains and their function. b Survivin interferes with the extrinsic apoptotic pathway through the inhibition of the death receptor/FADD-mediated signaling and the indirect inhibition of casp-8. Survivin also interacts with XIAP, XAF1 and HBXIP in a complex able to inhibit both the initiator casp-9 and the effectors casp-3 and casp-7

Automatic matches of the figure's words to Homo sapiens gene names (unchecked): NES, FADD, XIAP, XAF1, PAF1
